Caption: Fusion hallmarks: trends in cellular pathway fusions by cancer type. Enrichments in pathway fusions were calculated as before. Only pathways that were fused in five or more different fusion events are shown. The five displayed cancer types were chosen due to their availability of pathway annotation and of a sufficiently high number of gene fusions.
Paper: Molecular Signatures of Fusion Proteins in Cancer. Natasha S. Latysheva, et al. ACS Pharmacol Transl Sci. 2019 Apr 12;2(2):122-133. PMC7088938, F5
Pathway figure: Fusion hallmarks: trends in cellular pathway fusions by cancer type
